Caption: Predicted functional systems and general metabolic pathways of M. kandleri compared with the counterparts in other archaeal methanogens. Specific enzymatic reactions predicted in a given species but not in the other two are color-coded blue (M. kandleri), green (M. thermoautotrophicus), and red (M. jannaschii). Gene identifiers are shown only for M. kandleri. The methanogenesis pathway is shown by magenta arrows. Reactions for which no candidate enzyme was confidently predicted are shown by dashed arrows. Final biosynthetic products are shown as follows: light blue for amino acids, dark yellow for nucleotides, brown for sugars, pink for cofactors. MF, methanofuran; FMF, formyl-methanofuran; H4MPT, tetrahydromethanopterin; CoM, coenzyme M.
Paper: The complete genome of hyperthermophile Methanopyrus kandleri AV19 and monophyly of archaeal methanogens. Alexei I. Slesarev, et al. Proc Natl Acad Sci U S A. 2002 Apr 2;99(7):4644-4649. PMC123701, F4
Pathway figure: Predicted functional systems and general metabolic pathways of M
